Reaction: H2O + 4-Methylumbelliferyl-3-O-beta-cellobiosyl-beta-D-glucoside <-> 4-Methylumbelliferone + 3-O-beta-Cellobiosyl-beta-D-glucoside (SABIO-RK)
MetaNetX Reaction: MNXR129804

Bacillus licheniformis: licheninase (EC 3.2.1.73), bg1 (P27051). Source: Pre-steady-state kinetics of Bacillus licheniformis 1,3-1,4-beta-glucanase: evidence for a regulatory binding site (PMID 12568655).
  - H2O + 4-Methylumbelliferyl-3-O-beta-cellobiosyl-beta-D-glucoside => 3-O-beta-Cellobiosyl-beta-D-glucoside + 4-Methylumbelliferone; rate law Substrate inhibition; recombinant; pH 7.2, 30 °C; kcat 0.5 ± 0.2 s^-1, Ki(4-Methylumbelliferyl-3-O-beta-cellobiosyl-beta-D-glucoside) 0.006 ± 0.0015 M, concentration(4-Methylumbelliferyl-3-O-beta-cellobiosyl-beta-D-glucoside) 0 to 0.0008 M, Km(4-Methylumbelliferyl-3-O-beta-cellobiosyl-beta-D-glucoside) 0.001 ± 0.0002 M, kcat/Km(4-Methylumbelliferyl-3-O-beta-cellobiosyl-beta-D-glucoside) 460 ± 50 M^-1 s^-1
  - H2O + 4-Methylumbelliferyl-3-O-beta-cellobiosyl-beta-D-glucoside => 3-O-beta-Cellobiosyl-beta-D-glucoside + 4-Methylumbelliferone; rate law Michaelis-Menten; recombinant; pH 7.2, 30 °C; kcat 7 ± 0.9 s^-1, Km(4-Methylumbelliferyl-3-O-beta-cellobiosyl-beta-D-glucoside) 0.0011 ± 0.0003 M, concentration(4-Methylumbelliferyl-3-O-beta-cellobiosyl-beta-D-glucoside) 0 to 0.0008 M, kcat/Km(4-Methylumbelliferyl-3-O-beta-cellobiosyl-beta-D-glucoside) 6500 ± 400 M^-1 s^-1